Protein: KCNMA1 (potassium calcium-activated channel subfamily M alpha 1)
Species: Canis lupus familiaris
Database: PhosphoSitePlus regulatory sites
Protein type: Channel, potassium; Endoplasmic reticulum; Membrane protein, integral; Membrane protein, multi-pass
UniProt: Q28265

Modified sites with a known effect (1):
- S1084 phosphorylation: QSSSKKSsSVHSIPS | function: activity, induced | note: increases open probability of channel | PMID 10196172
